Relations of Homo sapiens MDH1 in HumanCyc, through Pathway Commons
The pairs below are inferred automatically from reactions and complexes. Any citations are for those, not for the pair itself.

MDH1 catalyses a step that follows the step catalysed by ACLY [PMID 1371749, 2295639, 2775751, 3052244, 6625603, 9933076 and 12 more]; ASPDH [PMID 6625603]; CLYBL [PMID 6625603, 9933076, 11741334, 15565635, 24334609].
MDH1 catalyses a step that precedes the step catalysed by ME1 [PMID 1935931, 1993674, 2775751, 3052244, 6625603, 7757881 and 10 more]; ME2 [PMID 6625603]; ME3 [PMID 6625603].